Pathway: gluconeogenesis
Organism: Nitratiruptor sp. (strain SB155-2)

Class: Carbohydrate biosynthesis

Member: Fructose-1,6-bisphosphatase class 1, gene fbp (NIS_0796), UniProt A6Q349, EC 3.1.3.11
  beta-D-fructose 1,6-bisphosphate + H2O = beta-D-fructose 6-phosphate + phosphate [RHEA:11064]
  Cofactors: Mg(2+)
  Location: Cytoplasm
  Evidence for the pathway: by sequence model
Member: Phosphoenolpyruvate carboxykinase (ATP), gene pckA (NIS_0043), UniProt A6Q102, EC 4.1.1.49
  oxaloacetate + ATP = phosphoenolpyruvate + ADP + CO2 [RHEA:18617]
  Cofactors: Mn(2+)
  Location: Cytoplasm
  Function: Involved in the gluconeogenesis. Catalyzes the conversion of oxaloacetate (OAA) to phosphoenolpyruvate (PEP) through direct phosphoryl transfer between the nucleoside triphosphate and OAA.
  Evidence for the pathway: by sequence model
Member: Triosephosphate isomerase, gene tpiA (NIS_1490), UniProt A6Q538, EC 5.3.1.1
  D-glyceraldehyde 3-phosphate = dihydroxyacetone phosphate [RHEA:18585]
  Location: Cytoplasm
  Function: Involved in the gluconeogenesis. Catalyzes stereospecifically the conversion of dihydroxyacetone phosphate (DHAP) to D-glyceraldehyde-3-phosphate (G3P).
  Evidence for the pathway: by sequence model
